farnesene biosynthesis

Source: MetaCyc pathway diagram

Processes:
1. (2E,6E)-farnesyl diphosphate => diphosphate + (E,E)-α-farnesene
   catalysed by: (E,E)-α-farnesene synthase / (E)-β-ocimene synthase; (E,E)-α-farnesene synthase; Afs; α-farnesene synthase (needs or is activated by K+)
2. (2E,6E)-farnesyl diphosphate => diphosphate + (E)-β-farnesene
   catalysed by: longifolene synthase; (E)-β-farnesene synthase; α-farnesene synthase; terpene synthase 1; γ-humulene synthase; β-farnesene synthase; sesquiterpene synthase
3. (2E,6E)-farnesyl diphosphate => diphosphate + (Z,E)-α-farnesene
   catalysed by: α-farnesene synthase

Identifier: PWY-5725
